ModelSEED biochemistry: compounds

1-octadecanoyl-2-(5Z,8Z,11Z,14Z)-eicosatetraenoyl-sn-glycero-3-phospho-1D-myo-inositol 5-phosphate (cpd40826): formula C47H81O16P2, charge -3; SMILES CCCCC/C=C\C/C=C\C/C=C\C/C=C\CCCC(=O)O[C@H](COC(=O)CCCCCCCCCCCCCCCCC)COP(=O)([O-])O[C@H]1[C@H](O)[C@@H](OP(=O)([O-])[O-])[C@H](O)[C@@H](O)[C@H]1O; InChIKey JUNGBTKNDVCWEU-VQMOLPRYSA-K; synonyms (2R)-2-[(5Z,8Z,11Z,14Z)-icosa-5,8,11,14-tetraenoyloxy]-3-(octadecanoyloxy)propyl (1R,2R,3R,4R,5S,6R)-2,3,4,6-tetrahydroxy-5-(phosphonatooxy)cyclohexyl phosphate; 1-octadecanoyl-2-(5Z,8Z,11Z,14Z)-icosatetraenoyl-sn-glycero-3-phospho-1D-myo-inositol 5-phosphate(3-); 1-stearoyl-2-arachidonoyl-phosphatidylinositol 5-phosphate(3-); 18:0/20:4(omega-6) PtdIns 5P(3-); PI 5P18:0/20:4(omega-6)(3-); ChEBI 77160; reaction: ATP + 1-octadecanoyl-2-(5Z,8Z,11Z,14Z-eicosatetraenoyl)-sn-glycero-3-phospho-(1D-myo-inositol) <=> ADP + H+ + 1-octadecanoyl-2-(5Z,8Z,11Z,14Z)-eicosatetraenoyl-sn-glycero-3-phospho-1D-myo-inositol 5-phosphate (rxn51160)
1-octadecanoyl-2-(9Z)-octadecenoyl-sn-glycero-3-phospho-1D-myo-inositol 5-phosphate (cpd40827): formula C45H83O16P2, charge -3; SMILES CCCCCCCC/C=C\CCCCCCCC(=O)O[C@H](COC(=O)CCCCCCCCCCCCCCCCC)COP(=O)([O-])O[C@H]1[C@H](O)[C@@H](OP(=O)([O-])[O-])[C@H](O)[C@@H](O)[C@H]1O; InChIKey FPKZCWDLBBWPJN-SFKOHRRUSA-K; synonyms (2R)-3-(octadecanoyloxy)-2-[(9Z)-octadec-9-enoyloxy]propyl (1R,2R,3R,4R,5S,6R)-2,3,4,6-tetrahydroxy-5-(phosphonatooxy)cyclohexyl phosphate; 1-octadecanoyl-2-(9Z)-octadecenoyl-sn-glycero-3-phospho-1D-myo-inositol 5-phosphate(3-); 1-stearoyl-2-oleoyl-phosphatidylinositol 5-phosphate(3-); 18:0/18:1(omega-9) PtdIns 5P(3-); PI 5P 18:0/18:1(omega-9)(3-); ChEBI 77164; reaction: ATP + 1-18:0-2-18:1-phosphatidylinositol <=> ADP + H+ + 1-octadecanoyl-2-(9Z)-octadecenoyl-sn-glycero-3-phospho-1D-myo-inositol 5-phosphate (rxn51161)
a 3-oxo-Delta(1,4)-steroid (cpd40828): formula C19H25OR, charge 0; SMILES *C1CCC2C3CC=C4CC(=O)C=CC4(C)C3CCC12C; synonyms 3-oxo Delta(1),Delta(4)-steroid; 3-oxo Delta(1),Delta(4)-steroids; 3-oxo-Delta(1),Delta(4)-steroids; 3-oxo-Delta(1,4)-steroid; 3-oxo-Delta(1,4)-steroids; ChEBI 77166; reaction: 3-Oxo-Delta-4-Steroids + Sulfur-Acceptors <=> 2 H+ + Donor-H2 + a 3-oxo-Delta(1,4)-steroid (rxn53428)
1,2-di(9Z,12Z)-octadecadienoyl-sn-glycero-3-phospho-1D-myo-inositol 5-phosphate (cpd40829): formula C45H77O16P2, charge -3; SMILES CCCCC/C=C\C/C=C\CCCCCCCC(=O)OC[C@H](COP(=O)([O-])O[C@H]1[C@H](O)[C@@H](OP(=O)([O-])[O-])[C@H](O)[C@@H](O)[C@H]1O)OC(=O)CCCCCCC/C=C\C/C=C\CCCCC; InChIKey LJVKYBOCYGSTNZ-XDXVSMCASA-K; synonyms (2R)-2,3-bis[(9Z,12Z)-octadeca-9,12-dienoyloxy]propyl (1R,2R,3R,4R,5S,6R)-2,3,4,6-tetrahydroxy-5-(phosphonatooxy)cyclohexyl phosphate; 1,2-di(9Z,12Z)-octadecadienoyl-sn-glycero-3-phospho-1D-myo-inositol 5-phosphate(3-); 1,2-dilinoleoyl-phosphatidylinositol 5-phosphate(3-); 18:2(omega-6)/18:2(omega-6) PtdIns 5P(3-); PI5P 18:2(omega-6)/18:2(omega-6)(3-); ChEBI 77167; reaction: ATP + 1,2-(9Z,12Z-octadecadienoyl)-sn-glycero-3-phospho-(1'-myo-inositol) <=> ADP + H+ + 1,2-di(9Z,12Z)-octadecadienoyl-sn-glycero-3-phospho-1D-myo-inositol 5-phosphate (rxn51163)
1-O-hexadecyl-2-(5Z,8Z,11Z,14Z-eicosatetraenoyl)-sn-glycero-3-phosphate (cpd40831): formula C39H69O7P, charge -2; SMILES CCCCC/C=C\C/C=C\C/C=C\C/C=C\CCCC(=O)O[C@H](COCCCCCCCCCCCCCCCC)COP(=O)([O-])[O-]; InChIKey AWCDTVVTUFGJRU-JVFFOJBASA-L; synonyms (2R)-3-(hexadecyloxy)-2-[(5Z,8Z,11Z,14Z)-icosa-5,8,11,14-tetraenoyloxy]propyl phosphate; 1-O-hexadecyl-2-(5Z,8Z,11Z,14Z)-eicosatetraenoyl-sn-glycero-3-phosphate(2-); 1-O-palmityl-2-arachidonoyl phosphatidate(2-); 1-hexadecyl-2-(5Z,8Z,11Z,14Z)-icosatetraenoyl-sn-glycero-3-phosphate(2-); PA O-16:0/20:4(omega-6)(2-); ChEBI 77186; reaction: ATP + 1-O-hexadecyl-2-(5Z,8Z,11Z,14Z-eicosatetraenoyl)-sn-glycerol <=> ADP + H+ + 1-O-hexadecyl-2-(5Z,8Z,11Z,14Z-eicosatetraenoyl)-sn-glycero-3-phosphate (rxn51166)
1-O-hexadecyl-2-(9Z-octadecenoyl)-sn-glycero-3-phosphate (cpd40832): formula C37H71O7P, charge -2; SMILES CCCCCCCC/C=C\CCCCCCCC(=O)O[C@H](COCCCCCCCCCCCCCCCC)COP(=O)([O-])[O-]; InChIKey ZZDYNTYJHKJVHN-QJEXQQAGSA-L; synonyms (2R)-3-(hexadecyloxy)-2-[(9Z)-octadec-9-enoyloxy]propyl phosphate; 1-O-palmityl-2-oleoyl phosphatidate(2-); 1-hexadecyl-2-(9Z)-octadecenoyl-sn-glycero-3-phosphate(2-); PA O-16:0/18:1(omega-9)(2-); ChEBI 77187; reaction: ATP + 1-O-Hexadecyl-2-(9Z-octadecenoyl)-sn-glycerol <=> ADP + H+ + 1-O-hexadecyl-2-(9Z-octadecenoyl)-sn-glycero-3-phosphate (rxn51167)
a neolactoside III(3)-alpha-Fuc-nLc4Cer(d18:1(4E)) (cpd40833): formula C51H89N2O27R, charge 0; SMILES *C(=O)N[C@@H](CO[C@@H]1O[C@H](CO)[C@@H](O[C@@H]2O[C@H](CO)[C@H](O)[C@H](O[C@@H]3O[C@H](CO)[C@@H](O[C@@H]4O[C@H](CO)[C@H](O)[C@H](O)[C@H]4O)[C@H](O[C@@H]4O[C@@H](C)[C@@H](O)[C@@H](O)[C@@H]4O)[C@H]3NC(C)=O)[C@H]2O)[C@H](O)[C@H]1O)[C@H](O)/C=C/CCCCCCCCCCCCC; synonyms LNFP-III; LNFPIII; N-[(2S,3R,4E)-1-{[6-deoxy-alpha-L-galactopyranosyl-(1->3)-[beta-D-galactopyranosyl-(1->4)]-2-acetamido-2-deoxy-beta-D-glucopyranosyl-(1->3)-beta-D-galactopyranosyl-(1->4)-beta-D-glucopyranosyl]oxy}-3-hydroxyoctadec-4-en-2-yl]alkanamide; N-[(2S,3R,4E)-1-{[alpha-L-fucopyranosyl-(1->3)-[beta-D-galactopyranosyl-(1->4)]-2-acetamido-2-deoxy-beta-D-glucopyranosyl-(1->3)-beta-D-galactopyranosyl-(1->4)-beta-D-glucopyranosyl]oxy}-3-hydroxyoctadec-4-en-2-yl]alkanamide; N-[(2S,3R,4E)-1-{[alpha-L-fucosyl-(1->3)-[beta-D-galactosyl-(1->4)]-2-acetamido-2-deoxy-beta-D-glucosyl-(1->3)-beta-D-galactosyl-(1->4)-beta-D-glucosyl]oxy}-3-hydroxyoctadec-4-en-2-yl]alkanamide; alpha-L-Fuc-(1->3)-[beta-D-Gal-(1->4)]-beta-D-GlcNAc-(1->3)-beta-D-Gal-(1->4)-beta-D-Glc-(1<->1')-Cer; alpha-L-fucosyl-(1->3)-[beta-D-galactosyl-(1->4)]-N-acetyl-beta-D-glucosaminyl-(1->3)-beta-D-galactosyl-(1->4)-beta-D-glucosyl-(1<->1')-ceramide; ChEBI 77240; reaction: GDP-beta-L-fucose + a neolactoside nLc4Cer(d18:1(4E)) <=> GDP + H+ + a neolactoside III(3)-alpha-Fuc-nLc4Cer(d18:1(4E)) (rxn52600)
(2S)-methylpentadecanoyl-CoA (cpd40836): formula C37H62N7O17P3S, charge -4; SMILES CCCCCCCCCCCCC[C@H](C)C(=O)SCCNC(=O)CCNC(=O)[C@H](O)C(C)(C)COP(=O)([O-])OP(=O)([O-])OC[C@H]1O[C@@H](n2cnc3c(N)ncnc32)[C@H](O)[C@@H]1OP(=O)([O-])[O-]; InChIKey FWYJQYHZZHUZRP-CQCJWWKRSA-J; synonyms (2S)-2-methylpentadecanoyl-coenzyme A(4-); ChEBI 77257; reaction: O2 + (2S)-methylpentadecanoyl-CoA => H2O2 + 2-methyl-(2E)-pentadecenoyl-CoA (rxn51182)
(2R)-pristanoyl-CoA (cpd40840): formula C40H68N7O17P3S, charge -4; SMILES CC(C)CCCC(C)CCCC(C)CCC[C@@H](C)C(=O)SCCNC(=O)CCNC(=O)[C@H](O)C(C)(C)COP(=O)([O-])OP(=O)([O-])OC[C@H]1O[C@@H](n2cnc3c(N)ncnc32)[C@H](O)[C@@H]1OP(=O)([O-])[O-]; InChIKey XYJPSQPVCBNZHT-RNTOLYROSA-J; synonyms (2R)-pristanoyl-coenzyme A(4-); 3'-phosphonatoadenosine 5'-{3-[(3R)-3-hydroxy-2,2-dimethyl-4-oxo-4-{[3-oxo-3-({2-[(2R)-2,6,10,14-tetramethylpentadecanoylsulfanyl]ethyl}amino)propyl]amino}butyl] diphosphate}; ChEBI 77275; reaction: (2R)-pristanoyl-CoA <=> (2S)-pristanoyl-CoA (rxn51176)
1-O-(1Z)-alkenyl-2-(9Z)-octadecenoyl-sn-glycero-3-phosphoethanolamine (cpd40844): formula C25H47NO7PR, charge 0; SMILES */C=C\OC[C@H](COP(=O)([O-])OCC[NH3+])OC(=O)CCCCCCC/C=C\CCCCCCCC; synonyms 1-O-(1Z)-alkenyl-2-(9Z)-octadecenoyl-sn-glycero-3-phosphoethanolamine zwitterion; 1-O-(Z)-alk-1-enyl-2-(9Z)-octadecenoyl-sn-glycero-3-phosphoethanolamine zwitterion; ChEBI 77291; reaction: Oleoyl-CoA + 1-Alkenylglycerophosphoethanolamine <=> CoA + 1-O-(1Z)-alkenyl-2-(9Z)-octadecenoyl-sn-glycero-3-phosphoethanolamine (rxn50691)
1-O-(1Z)-hexadecenyl-2 (5Z,8Z,11Z,14Z)-eicosatetraenoyl-sn-glycero-3-phosphocholine (cpd40845): formula C44H80NO7P, charge 0; SMILES CCCCC/C=C\C/C=C\C/C=C\C/C=C\CCCC(=O)O[C@H](CO/C=C\CCCCCCCCCCCCCC)COP(=O)([O-])OCC[N+](C)(C)C; InChIKey IOYKZPNDXIIXLN-LOQSCQKMSA-N; synonyms (2R)-3-[(1Z)-hexadec-1-en-1-yloxy]-2-[(5Z,8Z,11Z,14Z)-icosa-5,8,11,14-tetraenoyloxy]propyl 2-(trimethylazaniumyl)ethyl phosphate; (2R)-3-{[(1Z)-hexadec-1-en-1-yl]oxy}-2-{[(5Z,8Z,11Z,14Z)-icosa-5,8,11,14-tetraenoyl]oxy}propyl 2-(trimethylazaniumyl)ethyl phosphate; 1-(1-enyl-palmitoyl)-2-arachidonoyl-GPC; 1-(1-enyl-palmitoyl)-2-arachidonoyl-GPC (P-16:0/20:4); 1-(1Z)-hexadecenyl-2 (5Z,8Z,11Z,14Z)-eicosatetraenoyl-sn-glycero-3-phosphocholine; 1-(1Z)-hexadecenyl-2 (5Z,8Z,11Z,14Z)-icosatetraenoyl-sn-glycero-3-phosphocholine; GPC(P-16:0/20:4); PC(O-16:1(1Z)/20:4 (5Z,8Z,11Z,14Z)); ChEBI 77292; reaction: H2O + 1-O-(1Z)-hexadecenyl-2 (5Z,8Z,11Z,14Z)-eicosatetraenoyl-sn-glycero-3-phosphocholine => H+ + Arachidonate + 1-(1Z-hexadecenyl)-sn-glycero-3-phosphocholine (rxn51204)
(2E)-pristenoyl-CoA (cpd40846): formula C40H66N7O17P3S, charge -4; SMILES C/C(=C\CCC(C)CCCC(C)CCCC(C)C)C(=O)SCCNC(=O)CCNC(=O)[C@H](O)C(C)(C)COP(=O)([O-])OP(=O)([O-])OC[C@H]1O[C@@H](n2cnc3c(N)ncnc32)[C@H](O)[C@@H]1OP(=O)([O-])[O-]; InChIKey WLOASZHRLIOYIA-TXRROMTDSA-J; synonyms (E)-2,3-didehydropristanoyl-coenzyme A(4-); ChEBI 77293; reaction: O2 + (2S)-pristanoyl-CoA => H2O2 + (2E)-pristenoyl-CoA (rxn51179)
1-O-(1Z)-alkenyl-2-(9Z)-octadecenoyl-sn-glycero-3-phosphocholine (cpd40847): formula C28H53NO7PR, charge 0; SMILES */C=C\OC[C@H](COP(=O)([O-])OCC[N+](C)(C)C)OC(=O)CCCCCCC/C=C\CCCCCCCC; synonyms 1-O-(1Z)-alkenyl-2-(9Z)-octadecenoyl-sn-phosphatidylcholine; ChEBI 77294; reaction: Oleoyl-CoA + 1-Alkenylglycerophosphocholine <=> CoA + 1-O-(1Z)-alkenyl-2-(9Z)-octadecenoyl-sn-glycero-3-phosphocholine (rxn50690)
1-O-(1Z)-alkenyl-2-octanoyl-sn-glycero-3-phosphoethanolamine (cpd40850): formula C15H29NO7PR, charge 0; SMILES */C=C\OC[C@H](COP(=O)([O-])OCC[NH3+])OC(=O)CCCCCCC; synonyms 1-O-(1Z)-alkenyl-2-octanoyl-sn-phosphatidylethanolamine zwitterion; 1-O-(Z)-alk-1-enyl-2-octanoyl-sn-glycero-3-phosphoethanolamine zwitterion; ChEBI 77301; reaction: Octanoyl-CoA + 1-Alkenylglycerophosphoethanolamine <=> CoA + 1-O-(1Z)-alkenyl-2-octanoyl-sn-glycero-3-phosphoethanolamine (rxn50720)
1-O-(1Z)-alkenyl-2-octadecanoyl-sn-glycero-3-phosphoethanolamine (cpd40851): formula C25H49NO7PR, charge 0; SMILES */C=C\OC[C@H](COP(=O)([O-])OCC[NH3+])OC(=O)CCCCCCCCCCCCCCCCC; synonyms 1-O-(1Z)-alkenyl-2-octadecanoyl-sn-glycero-3-phosphoethanolamine zwitterion; 1-O-(1Z)-alkenyl-2-octadecanoyl-sn-phosphatidylethanolamine zwitterion; 1-O-(Z)-alk-1-enyl-2-octadecanoyl-sn-glycero-3-phosphoethanolamine zwitterion; ChEBI 77302; reaction: strcoa + 1-Alkenylglycerophosphoethanolamine <=> CoA + 1-O-(1Z)-alkenyl-2-octadecanoyl-sn-glycero-3-phosphoethanolamine (rxn50719)
1-O-(1Z)-alkenyl-2-hexadecanoyl-sn-glycero-3-phosphocholine (cpd40853): formula C26H51NO7PR, charge 0; SMILES */C=C\OC[C@H](COP(=O)([O-])OCC[N+](C)(C)C)OC(=O)CCCCCCCCCCCCCCC; synonyms 1-O-(1Z)-alkenyl-2-hexadecanoyl-sn-phosphatidylcholine; 1-O-(Z)-alk-1-enyl-2-hexadecanoyl-sn-glycero-3-phosphocholine; ChEBI 77304; reaction: Palmitoyl-CoA + 1-Alkenylglycerophosphocholine <=> CoA + 1-O-(1Z)-alkenyl-2-hexadecanoyl-sn-glycero-3-phosphocholine (rxn50730)
2-methyl-(2E)-pentadecenoyl-CoA (cpd40854): formula C37H60N7O17P3S, charge -4; SMILES CCCCCCCCCCCC/C=C(\C)C(=O)SCCNC(=O)CCNC(=O)[C@H](O)C(C)(C)COP(=O)([O-])OP(=O)([O-])OC[C@H]1O[C@@H](n2cnc3c(N)ncnc32)[C@H](O)[C@@H]1OP(=O)([O-])[O-]; InChIKey WNGGEBDAVYDQDR-CKZWSVNZSA-J; synonyms (E)-2-methylpentadec-2-enoyl-coenzyme A(4-); ChEBI 77310; reaction: O2 + (2S)-methylpentadecanoyl-CoA => H2O2 + 2-methyl-(2E)-pentadecenoyl-CoA (rxn51182)
trihexanoylglycerol (cpd40857): formula C21H38O6, charge 0; SMILES CCCCCC(=O)OCC(COC(=O)CCCCC)OC(=O)CCCCC; InChIKey MAYCICSNZYXLHB-UHFFFAOYSA-N; synonyms 1,2,3-Propanetriyl hexanoate; 1,2,3-Tricaproylglycerol; 1,2,3-trihexanoylglycerol; Caproic triglyceride; Glycerol tricaproate; Glycerol tricapronate; Glycerol trihexanoate; Glyceryl tricaproate; ChEBI 77386; reaction: H2O + trihexanoylglycerol => H+ + Hexanoate + 2,3-dihexanoyl-sn-glycerol (rxn51212)